The vessel stability regulation by Ang/Tie signaling
Angiogenesis in the Normal Adrenal Fetal Cortex and Adrenocortical Tumors. Sofia S. Pereira, et al. Cancers (Basel). 2021 Mar;13(5):1030. PMC7957756, Figure 1

Schematic illustration of the vessel stability regulation by Ang/Tie signaling. (a) Ang1 binds to Tie2 promoting vascular stability. (b) Ang2 has a dual function acting as a Tie2 agonist or antagonist to promote vascular stability or sprouting, respectively. (c) Tie1 forms a complex with Tie2. Upon Ang2 stimulation, Tie1 and Tie2 remain associated and Ang2 induces vascular sprouting. (d) Ang1 stimulation promotes Tie2 clustering leading to vascular stability. This schematic representation includes the most consensual theories; however, this pathway is not yet fully understood. Besides that, this figure is a schematic representation that is not intended to translate the real chemical conformation of the proteins.

Automatic matches of the figure's words to Homo sapiens gene names (unchecked): TEK, TIE1
